MNXR132756: beta-lactamase

Reaction: cefalotin(1-) (MNXM16613) + H2O (WATER) = Substituted beta-amino acid (MNXM740674)
Not balanced or not checked.
EC numbers: 3.5.2.6 (beta-lactamase)

The same reaction in each source database:
- SABIO-RK 6491: H2O + Cephalothin = Substituted beta-amino acid
